Organism: Mus musculus

Receptors in cell-cell communication lists:
Nrxn1 (Neurexin-1): listed by OmniPath ligrecextra; stimulation; PMID 8576240, 18923512, 9325340
Nrxn2 (Neurexin-2): listed by OmniPath ligrecextra; stimulation; PMID 8576240, 18923512
Ptprd (Receptor-type tyrosine-protein phosphatase delta): listed by OmniPath ligrecextra; PMID 33758193

Ligand: A2AGI2